Paper: PMC8938950
Pathway figure: Asymmetric Hydrogenation of Alkyl-Substituted Ene-carbamates
